ACYP2 (Homo sapiens): relations recorded in Recon X
The pairs below are inferred automatically from reactions and complexes. Any citations are for those, not for the pair itself.

ACYP2 catalyses a step that follows the step catalysed by BPGM [PMID 3039264, 7796909, 15949708, 17052986]; GAPDH [PMID 3039264, 7796909, 10714828]; GAPDHS [PMID 3039264, 7796909, 10714828]; PGAM1 [PMID 3039264, 7796909, 15949708, 17052986].
ACYP2 catalyses a step that precedes the step catalysed by BPGM [PMID 254224, 3039264, 7796909, 28245076, 28245077]; PGAM1 [PMID 254224, 3039264, 7796909, 28245076, 28245077]; PHGDH [PMID 3039264, 7796909, 10713460].
ACYP2 controls consumption of 3-phosphonato-D-glyceroyl phosphate(4-) [PMID 3039264, 7796909].
ACYP2 controls production of 3-phosphonato-D-glycerate(3-) [PMID 3039264, 7796909].